Caption: Glycolysis pathway and nitrate respiration pathway of Bacillus subtilis. Regulation of the anaerobic metabolism in Bacillus subtilis. Adapted from [].
Paper: Microbial Lipopeptide-Producing Strains and Their Metabolic Roles under Anaerobic Conditions. Jia-Yi Li, et al. Microorganisms. 2021 Oct;9(10):2030. PMC8540375, F2
Pathway figure: Microbial Lipopeptide-Producing Strains and Their Metabolic Roles under Anaerobic Conditions
